Pathway: gluconeogenesis
Organism: Culex pipiens (House mosquito)

Class: Carbohydrate biosynthesis

Member: Triosephosphate isomerase, gene Tpi, UniProt P91919, EC 5.3.1.1
  D-glyceraldehyde 3-phosphate = dihydroxyacetone phosphate [RHEA:18585]
  Evidence for the pathway: by sequence model
